A fraction (2-5%) of the glucose entering a cell is directed into the hexosamine biosynthesis pathway (HBP) pathway
O-GlcNAc Modification: Friend or Foe in Diabetic Cardiovascular Disease. Udayakumar Karunakaran, et al. Korean Diabetes J. 2010 Aug;34(4):211-219. PMC2932889, F2

A fraction (2-5%) of the glucose entering a cell is directed into the hexosamine biosynthesis pathway (HBP) pathway. GFAT (glutamine: fructose-6-phosphate amidotransferase) uses glutamine to convert fructose-6-phosphate into glucosamine-6-phosphate, which is then used for the synthesis of UDP-GlcNAc in the cell. Activation of the HBP pathway acts through Sp1 sites to increase plasminogen activator inhibitor-1 (PAI-1) and tumor growth factor-alpha expressions. At the same time, O-GlcNAc modification of endothelial nitric oxide synthase (eNOS) decreases its activity and nitric oxide (NO) production.

Automatic matches of the figure's words to Homo sapiens gene names (unchecked): AZU1, HDLBP, SLBP, STAM2, HEBP1, GFPT1, GFPT2, NOS3, ENO4, SERPINE1, SERPINB2
